Sulcotrione: biotransformation pathway (enviPath, Eawag-Soil (single-step))

The degradation route of sulcotrione was investigated using a silt loam with application rates of 1 and 100 ppm, respectively, and at a temperature of 5°C (for 1 ppm only) and 25°C. Several substances assumed as potential metabolites were used as references, namely: ICIA0051-4-OH, ICIA0051-5-OH, ICIA0051-xanothene, ICIA0051-MBA and ICIA0051-CMBA. Apart from CMBA none of the other references was detected in the course of the study. However, two minor unknown metabolites occurred after 92 days at concentrations each below 1% of the applied radioactive material. The main metabolite CMBA showed its climax 30 days after incubation with a concentration of 28.7% (1 ppm, 25°C). At the subsequent sampling days at study end (day 60, 92 and 120) CMBA concentration finally decline to 11%. At the end of the study, the parent compound was present at a concentration of 5.5% TAR. Mineralisation of sulcotrione was found to be extensive with > 50% CO2 after 120 days. The formation of bound residues increased to a plateau around 25% TAR (day 60- end of the study). Obviously, the degradation of sulcotrione proceeds via one main route, i.e. through the cleavage of the cyclohexane moiety and the formation of 2-chloro-4-methylsulfonyl benzoic acid (CMBA) which is further mineralised. The conversion to CO2 presumably is by the classic ring cleavage mechanism mediated by hydroxylations followed by the formation of catechol. Suspected cleavage products of the dione are succinic acid and glutaric acid. When formed, these acids are expected to be rapidly incorporated into biomass through the tricarboxylic acid cycle.

Transformation steps:
1. CS(=O)(=O)C1=CC=C(C(=C1)Cl)C(=O)C2C(=O)CCCC2=O => CS(=O)(=O)C1=CC=C(C(=C1)Cl)C(=O)O
2. CS(=O)(=O)C1=CC=C(C(=C1)Cl)C(=O)C2C(=O)CCCC2=O => [Pentanedioic acid] (C(CC(=O)O)CC(=O)O)
3. [Pentanedioic acid] (C(CC(=O)O)CC(=O)O) => [butanedioic acid] (C(CC(=O)O)C(=O)O)